Left side:
- UTP [UTP(4−)]: CHEBI:46398; formula C9H11N2O15P3, charge -4; SMILES O=c1ccn([C@@H]2O[C@H](COP(=O)([O-])OP(=O)([O-])OP(=O)([O-])[O-])[C@@H](O)[C@H]2O)c(=O)[nH]1
- GTP [GTP(4−)]: CHEBI:37565; formula C10H12N5O14P3, charge -4; SMILES Nc1nc2c(ncn2[C@@H]2O[C@H](COP(=O)([O-])OP(=O)([O-])OP(=O)([O-])[O-])[C@@H](O)[C@H]2O)c(=O)[nH]1
Right side:
- 3',3'-cGMP-UMP [c-GMP-UMP(2−)]: CHEBI:197444; formula C19H21N7O15P2, charge -2; SMILES Nc1nc2c(ncn2[C@@H]2O[C@@H]3COP(=O)([O-])O[C@H]4[C@@H](O)[C@H](n5ccc(=O)[nH]c5=O)O[C@@H]4COP(=O)([O-])O[C@H]3[C@H]2O)c(=O)[nH]1
- 2 x diphosphate [diphosphate(3−)]: CHEBI:33019; formula HO7P2, charge -3; SMILES O=P([O-])([O-])OP(=O)([O-])O
Reaction SMILES (left to right): O=C1C=CN([C@@H]2O[C@H](COP(=O)([O-])OP(=O)([O-])OP(=O)([O-])[O-])[C@@H](O)[C@H]2O)C(=O)N1.NC1=NC2=C(N=CN2[C@@H]2O[C@H](COP(=O)([O-])OP(=O)([O-])OP(=O)([O-])[O-])[C@@H](O)[C@H]2O)C(=O)N1>>NC1=NC2=C(/N=C\N2[C@@H]2O[C@@H]3COP(=O)([O-])O[C@H]4[C@@H](O)[C@H](N5C=CC(=O)NC5=O)O[C@@H]4COP(=O)([O-])O[C@H]3[C@H]2O)C(=O)N1.O=P([O-])([O-])OP(=O)([O-])O.O=P([O-])([O-])OP(=O)([O-])O
Status: approved, chemically balanced.

Enzymes curated in Swiss-Prot (2 proteins, 2 organisms):
- Bradyrhizobium diazoefficiens (strain JCM 10833 / BCRC 13528 / IAM 13628 / NBRC 14792 / USDA 110): cdnG, Cyclic dinucleotide synthase CdnG (Q89Y83; physiological direction left-to-right; experimental; PMID:34077735)
- Escherichia albertii: cdnB, Cyclic GMP-AMP synthase (P0DXA3; physiological direction left-to-right; experimental; PMID:30787435)

Literature: PMID:34077735

These participants make up RHEA:77707: UTP + GTP = 3',3'-cGMP-UMP + 2 diphosphate
